Pathway figure: The brain‐targeting and therapeutic mechanism of T+A@Glu‐NPs against glioma
Paper: BRD4 Degradation Enhanced Glioma Sensitivity to Temozolomide by Regulating Notch1 via Glu‐Modified GSH‐Responsive Nanoparticles. Linbin Yi, et al. Adv Sci (Weinh). 2024 Dec;11(48). PMC11672279, S1
Candidate Homo sapiens genes, from OCR of the figure and alias matching: BRD4, NPS, NOTCH1

Caption: Schematic illustration of the brain‐targeting and therapeutic mechanism of T+A@Glu‐NPs against glioma. Glu‐PEG‐PCL, PEG‐SS‐PCL, TMZ, and ARV‐825 were used to prepare T+A@Glu‐NPs nanoparticles via a self‐assembly method. Administered intravenously, T+A@Glu‐NPs leverage the glucose transporters expressed by the cerebral microvascular endothelium to penetrate the blood‐brain barrier and reach the tumor site. They then bind to the transporters highly expressed on the surface of glioma and are efficiently internalized into the cells. After lysosomal escape and response to glutathione (GSH) reduction, T+A@Glu‐NPs disintegrate and rapidly release TMZ and ARV‐825. TMZ acts on DNA to exert its cytotoxic effect, while ARV‐825 induces the sustained degradation of BRD4 protein through the ubiquitin‐proteasome pathway, thereby downregulating Notch1 and its associated signaling pathways. This further enhances the apoptotic and cell cycle arrest effects induced by TMZ in glioma cells, achieving a more potent glioma‐killing effect
